Organism: Homo sapiens
Source: PhosphoSitePlus disease-associated sites

Proteins with increased modification (1):
- GRIN2A (glutamate ionotropic receptor NMDA type subunit 2A): Y1325-p increased; PMID 20448061

Disease: HIV Encephalitis
